Reaction: apoTorA + MobA-M2 <-> Enzyme-ligand complex (SABIO-RK)

Also curated for: Escherichia coli EC 2.7.7.77 molybdenum cofactor guanylyltransferase (PMID 21081498).